Relations of Homo sapiens PTCHD3 in Comparative Toxicogenomics Database, through Pathway Commons
Gene-to-gene relations here were derived automatically, often by joining two papers through a shared chemical. They need not mean that one gene acts on the other.

PTCHD3 is affected by CGP 52608 [PMID 28238834]; aflatoxin B1 [PMID 30157460]; valproic acid [PMID 29154799].
PTCHD3 is in a complex with RORA.